One subsystem of yeast-GEM, a genome-scale metabolic model of Saccharomyces cerevisiae S288C, version 9.1.1: 213 reactions and 31 genes (part 2 of 2).

reaction | equation | compartment | EC | gene rule | PMID
phosphatidylinositol 4-kinase (1-16:1, 2-18:1), Golgi membrane | H+ + ATP + 1-phosphatidyl-1D-myo-inositol (1-16:1, 2-18:1) => ADP + 1-phosphatidyl-1D-myo-inositol 4-phosphate (1-16:1, 2-18:1) | Golgi membrane | 2.7.1.67 | FRQ1 and PIK1 | 22345606
PI 4-P phosphatase (1-16:1, 2-18:1), Golgi membrane | H2O + 1-phosphatidyl-1D-myo-inositol 4-phosphate (1-16:1, 2-18:1) => phosphate + 2 H+ + 1-phosphatidyl-1D-myo-inositol (1-16:1, 2-18:1) | Golgi membrane | 3.1.3.- | SAC1 | 22345606
PI 3-P phosphatase (1-18:0, 2-18:1), Golgi membrane | H2O + 1-phosphatidyl-1D-myo-inositol 3-phosphate (1-18:0, 2-18:1) => phosphate + 2 H+ + 1-phosphatidyl-1D-myo-inositol (1-18:0, 2-18:1) | Golgi membrane | 3.1.3.- | SAC1 | 22345606
phosphatidylinositol 4-kinase (1-18:0, 2-18:1), Golgi membrane | H+ + ATP + 1-phosphatidyl-1D-myo-inositol (1-18:0, 2-18:1) => ADP + 1-phosphatidyl-1D-myo-inositol 4-phosphate (1-18:0, 2-18:1) | Golgi membrane | 2.7.1.67 | FRQ1 and PIK1 | 22345606
PI 4-P phosphatase (1-18:0, 2-18:1), Golgi membrane | H2O + 1-phosphatidyl-1D-myo-inositol 4-phosphate (1-18:0, 2-18:1) => phosphate + 2 H+ + 1-phosphatidyl-1D-myo-inositol (1-18:0, 2-18:1) | Golgi membrane | 3.1.3.- | SAC1 | 22345606
PI 3-P phosphatase (1-18:1, 2-18:1), Golgi membrane | H2O + 1-phosphatidyl-1D-myo-inositol 3-phosphate (1-18:1, 2-18:1) => phosphate + 2 H+ + 1-phosphatidyl-1D-myo-inositol (1-18:1, 2-18:1) | Golgi membrane | 3.1.3.- | SAC1 | 22345606
phosphatidylinositol 4-kinase (1-18:1, 2-18:1), Golgi membrane | H+ + ATP + 1-phosphatidyl-1D-myo-inositol (1-18:1, 2-18:1) => ADP + 1-phosphatidyl-1D-myo-inositol 4-phosphate (1-18:1, 2-18:1) | Golgi membrane | 2.7.1.67 | FRQ1 and PIK1 | 22345606
PI 4-P phosphatase (1-18:1, 2-18:1), Golgi membrane | H2O + 1-phosphatidyl-1D-myo-inositol 4-phosphate (1-18:1, 2-18:1) => phosphate + 2 H+ + 1-phosphatidyl-1D-myo-inositol (1-18:1, 2-18:1) | Golgi membrane | 3.1.3.- | SAC1 | 22345606
PI 3,5-P2 phosphatase (1-16:0, 2-16:1), cell envelope | H2O + 1-phosphatidyl-1D-myo-inositol 3,5-bisphosphate (1-16:0, 2-16:1) => 2 H+ + 1-phosphatidyl-1D-myo-inositol 3-phosphate (1-16:0, 2-16:1) + phosphate | cell envelope | 3.1.3.-, 3.1.3.36 | INP52 or INP53 | 22345606
PI 3-P phosphatase (1-16:0, 2-16:1), cell envelope | H2O + 1-phosphatidyl-1D-myo-inositol 3-phosphate (1-16:0, 2-16:1) => 2 H+ + 1-phosphatidyl-1D-myo-inositol (1-16:0, 2-16:1) + phosphate | cell envelope | 3.1.3.-, 3.1.3.36 | INP52 or INP53 | 22345606
phosphatidylinositol 4-kinase (1-16:0, 2-16:1), cell envelope | H+ + ATP + 1-phosphatidyl-1D-myo-inositol (1-16:0, 2-16:1) => ADP + 1-phosphatidyl-1D-myo-inositol 4-phosphate (1-16:0, 2-16:1) | cell envelope | 2.7.1.67 | LSB6 or STT4 | 22345606
PI 4-P 5-kinase (1-16:0, 2-16:1), cell envelope | H+ + ATP + 1-phosphatidyl-1D-myo-inositol 4-phosphate (1-16:0, 2-16:1) => ADP + 1-phosphatidyl-1D-myo-inositol 4,5-bisphosphate (1-16:0, 2-16:1) | cell envelope | 2.7.1.68 | MSS4 | 22345606
PI 4,5-P2 phosphatase (1-16:0, 2-16:1), cell envelope | 1-phosphatidyl-1D-myo-inositol 4,5-bisphosphate (1-16:0, 2-16:1) + H2O => 2 H+ + 1-phosphatidyl-1D-myo-inositol 4-phosphate (1-16:0, 2-16:1) + phosphate | cell envelope | 3.1.3.-, 3.1.3.36 | INP51 or INP52 or INP53 | 22345606
PI 4-P phosphatase (1-16:0, 2-16:1), cell envelope | 1-phosphatidyl-1D-myo-inositol 4-phosphate (1-16:0, 2-16:1) + H2O => 2 H+ + 1-phosphatidyl-1D-myo-inositol (1-16:0, 2-16:1) + phosphate | cell envelope | 3.1.3.-, 3.1.3.36 | INP52 or INP53 | 22345606
PI 3,5-P2 phosphatase (1-16:1, 2-16:1), cell envelope | H2O + 1-phosphatidyl-1D-myo-inositol 3,5-bisphosphate (1-16:1, 2-16:1) => 2 H+ + phosphate + 1-phosphatidyl-1D-myo-inositol 3-phosphate (1-16:1, 2-16:1) | cell envelope | 3.1.3.-, 3.1.3.36 | INP52 or INP53 | 22345606
PI 3-P phosphatase (1-16:1, 2-16:1), cell envelope | H2O + 1-phosphatidyl-1D-myo-inositol 3-phosphate (1-16:1, 2-16:1) => 2 H+ + 1-phosphatidyl-1D-myo-inositol (1-16:1, 2-16:1) + phosphate | cell envelope | 3.1.3.-, 3.1.3.36 | INP52 or INP53 | 22345606
phosphatidylinositol 4-kinase (1-16:1, 2-16:1), cell envelope | H+ + ATP + 1-phosphatidyl-1D-myo-inositol (1-16:1, 2-16:1) => ADP + 1-phosphatidyl-1D-myo-inositol 4-phosphate (1-16:1, 2-16:1) | cell envelope | 2.7.1.67 | LSB6 or STT4 | 22345606
PI 4-P 5-kinase (1-16:1, 2-16:1), cell envelope | H+ + ATP + 1-phosphatidyl-1D-myo-inositol 4-phosphate (1-16:1, 2-16:1) => ADP + 1-phosphatidyl-1D-myo-inositol 4,5-bisphosphate (1-16:1, 2-16:1) | cell envelope | 2.7.1.68 | MSS4 | 22345606
PI 4,5-P2 phosphatase (1-16:1, 2-16:1), cell envelope | 1-phosphatidyl-1D-myo-inositol 4,5-bisphosphate (1-16:1, 2-16:1) + H2O => 2 H+ + 1-phosphatidyl-1D-myo-inositol 4-phosphate (1-16:1, 2-16:1) + phosphate | cell envelope | 3.1.3.-, 3.1.3.36 | INP51 or INP52 or INP53 | 22345606
PI 4-P phosphatase (1-16:1, 2-16:1), cell envelope | 1-phosphatidyl-1D-myo-inositol 4-phosphate (1-16:1, 2-16:1) + H2O => 2 H+ + 1-phosphatidyl-1D-myo-inositol (1-16:1, 2-16:1) + phosphate | cell envelope | 3.1.3.-, 3.1.3.36 | INP52 or INP53 | 22345606
PI 3,5-P2 phosphatase (1-18:0, 2-16:1), cell envelope | H2O + 1-phosphatidyl-1D-myo-inositol 3,5-bisphosphate (1-18:0, 2-16:1) => 2 H+ + phosphate + 1-phosphatidyl-1D-myo-inositol 3-phosphate (1-18:0, 2-16:1) | cell envelope | 3.1.3.-, 3.1.3.36 | INP52 or INP53 | 22345606
PI 3-P phosphatase (1-18:0, 2-16:1), cell envelope | H2O + 1-phosphatidyl-1D-myo-inositol 3-phosphate (1-18:0, 2-16:1) => 2 H+ + 1-phosphatidyl-1D-myo-inositol (1-18:0, 2-16:1) + phosphate | cell envelope | 3.1.3.-, 3.1.3.36 | INP52 or INP53 | 22345606
phosphatidylinositol 4-kinase (1-18:0, 2-16:1), cell envelope | H+ + ATP + 1-phosphatidyl-1D-myo-inositol (1-18:0, 2-16:1) => ADP + 1-phosphatidyl-1D-myo-inositol 4-phosphate (1-18:0, 2-16:1) | cell envelope | 2.7.1.67 | LSB6 or STT4 | 22345606
PI 4-P 5-kinase (1-18:0, 2-16:1), cell envelope | H+ + ATP + 1-phosphatidyl-1D-myo-inositol 4-phosphate (1-18:0, 2-16:1) => ADP + 1-phosphatidyl-1D-myo-inositol 4,5-bisphosphate (1-18:0, 2-16:1) | cell envelope | 2.7.1.68 | MSS4 | 22345606
PI 4,5-P2 phosphatase (1-18:0, 2-16:1), cell envelope | 1-phosphatidyl-1D-myo-inositol 4,5-bisphosphate (1-18:0, 2-16:1) + H2O => 2 H+ + 1-phosphatidyl-1D-myo-inositol 4-phosphate (1-18:0, 2-16:1) + phosphate | cell envelope | 3.1.3.-, 3.1.3.36 | INP51 or INP52 or INP53 | 22345606
PI 4-P phosphatase (1-18:0, 2-16:1), cell envelope | 1-phosphatidyl-1D-myo-inositol 4-phosphate (1-18:0, 2-16:1) + H2O => 2 H+ + 1-phosphatidyl-1D-myo-inositol (1-18:0, 2-16:1) + phosphate | cell envelope | 3.1.3.-, 3.1.3.36 | INP52 or INP53 | 22345606
PI 3,5-P2 phosphatase (1-18:1, 2-16:1), cell envelope | H2O + 1-phosphatidyl-1D-myo-inositol 3,5-bisphosphate (1-18:1, 2-16:1) => 2 H+ + phosphate + 1-phosphatidyl-1D-myo-inositol 3-phosphate (1-18:1, 2-16:1) | cell envelope | 3.1.3.-, 3.1.3.36 | INP52 or INP53 | 22345606
PI 3-P phosphatase (1-18:1, 2-16:1), cell envelope | H2O + 1-phosphatidyl-1D-myo-inositol 3-phosphate (1-18:1, 2-16:1) => 2 H+ + 1-phosphatidyl-1D-myo-inositol (1-18:1, 2-16:1) + phosphate | cell envelope | 3.1.3.-, 3.1.3.36 | INP52 or INP53 | 22345606
phosphatidylinositol 4-kinase (1-18:1, 2-16:1), cell envelope | H+ + ATP + 1-phosphatidyl-1D-myo-inositol (1-18:1, 2-16:1) => ADP + 1-phosphatidyl-1D-myo-inositol 4-phosphate (1-18:1, 2-16:1) | cell envelope | 2.7.1.67 | LSB6 or STT4 | 22345606
PI 4-P 5-kinase (1-18:1, 2-16:1), cell envelope | H+ + ATP + 1-phosphatidyl-1D-myo-inositol 4-phosphate (1-18:1, 2-16:1) => ADP + 1-phosphatidyl-1D-myo-inositol 4,5-bisphosphate (1-18:1, 2-16:1) | cell envelope | 2.7.1.68 | MSS4 | 22345606
PI 4,5-P2 phosphatase (1-18:1, 2-16:1), cell envelope | 1-phosphatidyl-1D-myo-inositol 4,5-bisphosphate (1-18:1, 2-16:1) + H2O => 2 H+ + 1-phosphatidyl-1D-myo-inositol 4-phosphate (1-18:1, 2-16:1) + phosphate | cell envelope | 3.1.3.-, 3.1.3.36 | INP51 or INP52 or INP53 | 22345606
PI 4-P phosphatase (1-18:1, 2-16:1), cell envelope | 1-phosphatidyl-1D-myo-inositol 4-phosphate (1-18:1, 2-16:1) + H2O => 2 H+ + 1-phosphatidyl-1D-myo-inositol (1-18:1, 2-16:1) + phosphate | cell envelope | 3.1.3.-, 3.1.3.36 | INP52 or INP53 | 22345606
PI 3,5-P2 phosphatase (1-16:0, 2-18:1), cell envelope | H2O + 1-phosphatidyl-1D-myo-inositol 3,5-bisphosphate (1-16:0, 2-18:1) => 2 H+ + phosphate + 1-phosphatidyl-1D-myo-inositol 3-phosphate (1-16:0, 2-18:1) | cell envelope | 3.1.3.-, 3.1.3.36 | INP52 or INP53 | 22345606
PI 3-P phosphatase (1-16:0, 2-18:1), cell envelope | H2O + 1-phosphatidyl-1D-myo-inositol 3-phosphate (1-16:0, 2-18:1) => 2 H+ + 1-phosphatidyl-1D-myo-inositol (1-16:0, 2-18:1) + phosphate | cell envelope | 3.1.3.-, 3.1.3.36 | INP52 or INP53 | 22345606
phosphatidylinositol 4-kinase (1-16:0, 2-18:1), cell envelope | H+ + ATP + 1-phosphatidyl-1D-myo-inositol (1-16:0, 2-18:1) => ADP + 1-phosphatidyl-1D-myo-inositol 4-phosphate (1-16:0, 2-18:1) | cell envelope | 2.7.1.67 | LSB6 or STT4 | 22345606
PI 4-P 5-kinase (1-16:0, 2-18:1), cell envelope | H+ + ATP + 1-phosphatidyl-1D-myo-inositol 4-phosphate (1-16:0, 2-18:1) => ADP + 1-phosphatidyl-1D-myo-inositol 4,5-bisphosphate (1-16:0, 2-18:1) | cell envelope | 2.7.1.68 | MSS4 | 22345606
PI 4,5-P2 phosphatase (1-16:0, 2-18:1), cell envelope | 1-phosphatidyl-1D-myo-inositol 4,5-bisphosphate (1-16:0, 2-18:1) + H2O => 2 H+ + 1-phosphatidyl-1D-myo-inositol 4-phosphate (1-16:0, 2-18:1) + phosphate | cell envelope | 3.1.3.-, 3.1.3.36 | INP51 or INP52 or INP53 | 22345606
PI 4-P phosphatase (1-16:0, 2-18:1), cell envelope | 1-phosphatidyl-1D-myo-inositol 4-phosphate (1-16:0, 2-18:1) + H2O => 2 H+ + 1-phosphatidyl-1D-myo-inositol (1-16:0, 2-18:1) + phosphate | cell envelope | 3.1.3.-, 3.1.3.36 | INP52 or INP53 | 22345606
PI 3,5-P2 phosphatase (1-16:1, 2-18:1), cell envelope | H2O + 1-phosphatidyl-1D-myo-inositol 3,5-bisphosphate (1-16:1, 2-18:1) => 2 H+ + phosphate + 1-phosphatidyl-1D-myo-inositol 3-phosphate (1-16:1, 2-18:1) | cell envelope | 3.1.3.-, 3.1.3.36 | INP52 or INP53 | 22345606
PI 3-P phosphatase (1-16:1, 2-18:1), cell envelope | H2O + 1-phosphatidyl-1D-myo-inositol 3-phosphate (1-16:1, 2-18:1) => 2 H+ + 1-phosphatidyl-1D-myo-inositol (1-16:1, 2-18:1) + phosphate | cell envelope | 3.1.3.-, 3.1.3.36 | INP52 or INP53 | 22345606
phosphatidylinositol 4-kinase (1-16:1, 2-18:1), cell envelope | H+ + ATP + 1-phosphatidyl-1D-myo-inositol (1-16:1, 2-18:1) => ADP + 1-phosphatidyl-1D-myo-inositol 4-phosphate (1-16:1, 2-18:1) | cell envelope | 2.7.1.67 | LSB6 or STT4 | 22345606
PI 4-P 5-kinase (1-16:1, 2-18:1), cell envelope | H+ + ATP + 1-phosphatidyl-1D-myo-inositol 4-phosphate (1-16:1, 2-18:1) => ADP + 1-phosphatidyl-1D-myo-inositol 4,5-bisphosphate (1-16:1, 2-18:1) | cell envelope | 2.7.1.68 | MSS4 | 22345606
PI 4,5-P2 phosphatase (1-16:1, 2-18:1), cell envelope | 1-phosphatidyl-1D-myo-inositol 4,5-bisphosphate (1-16:1, 2-18:1) + H2O => 2 H+ + 1-phosphatidyl-1D-myo-inositol 4-phosphate (1-16:1, 2-18:1) + phosphate | cell envelope | 3.1.3.-, 3.1.3.36 | INP51 or INP52 or INP53 | 22345606
PI 4-P phosphatase (1-16:1, 2-18:1), cell envelope | 1-phosphatidyl-1D-myo-inositol 4-phosphate (1-16:1, 2-18:1) + H2O => 2 H+ + 1-phosphatidyl-1D-myo-inositol (1-16:1, 2-18:1) + phosphate | cell envelope | 3.1.3.-, 3.1.3.36 | INP52 or INP53 | 22345606
PI 3,5-P2 phosphatase (1-18:0, 2-18:1), cell envelope | H2O + 1-phosphatidyl-1D-myo-inositol 3,5-bisphosphate (1-18:0, 2-18:1) => 2 H+ + phosphate + 1-phosphatidyl-1D-myo-inositol 3-phosphate (1-18:0, 2-18:1) | cell envelope | 3.1.3.-, 3.1.3.36 | INP52 or INP53 | 22345606
PI 3-P phosphatase (1-18:0, 2-18:1), cell envelope | H2O + 1-phosphatidyl-1D-myo-inositol 3-phosphate (1-18:0, 2-18:1) => 2 H+ + 1-phosphatidyl-1D-myo-inositol (1-18:0, 2-18:1) + phosphate | cell envelope | 3.1.3.-, 3.1.3.36 | INP52 or INP53 | 22345606
phosphatidylinositol 4-kinase (1-18:0, 2-18:1), cell envelope | H+ + ATP + 1-phosphatidyl-1D-myo-inositol (1-18:0, 2-18:1) => ADP + 1-phosphatidyl-1D-myo-inositol 4-phosphate (1-18:0, 2-18:1) | cell envelope | 2.7.1.67 | LSB6 or STT4 | 22345606
PI 4-P 5-kinase (1-18:0, 2-18:1), cell envelope | H+ + ATP + 1-phosphatidyl-1D-myo-inositol 4-phosphate (1-18:0, 2-18:1) => ADP + 1-phosphatidyl-1D-myo-inositol 4,5-bisphosphate (1-18:0, 2-18:1) | cell envelope | 2.7.1.68 | MSS4 | 22345606
PI 4,5-P2 phosphatase (1-18:0, 2-18:1), cell envelope | 1-phosphatidyl-1D-myo-inositol 4,5-bisphosphate (1-18:0, 2-18:1) + H2O => 2 H+ + 1-phosphatidyl-1D-myo-inositol 4-phosphate (1-18:0, 2-18:1) + phosphate | cell envelope | 3.1.3.-, 3.1.3.36 | INP51 or INP52 or INP53 | 22345606
PI 4-P phosphatase (1-18:0, 2-18:1), cell envelope | 1-phosphatidyl-1D-myo-inositol 4-phosphate (1-18:0, 2-18:1) + H2O => 2 H+ + 1-phosphatidyl-1D-myo-inositol (1-18:0, 2-18:1) + phosphate | cell envelope | 3.1.3.-, 3.1.3.36 | INP52 or INP53 | 22345606
PI 3,5-P2 phosphatase (1-18:1, 2-18:1), cell envelope | H2O + 1-phosphatidyl-1D-myo-inositol 3,5-bisphosphate (1-18:1, 2-18:1) => 2 H+ + phosphate + 1-phosphatidyl-1D-myo-inositol 3-phosphate (1-18:1, 2-18:1) | cell envelope | 3.1.3.-, 3.1.3.36 | INP52 or INP53 | 22345606
PI 3-P phosphatase (1-18:1, 2-18:1), cell envelope | H2O + 1-phosphatidyl-1D-myo-inositol 3-phosphate (1-18:1, 2-18:1) => 2 H+ + 1-phosphatidyl-1D-myo-inositol (1-18:1, 2-18:1) + phosphate | cell envelope | 3.1.3.-, 3.1.3.36 | INP52 or INP53 | 22345606
phosphatidylinositol 4-kinase (1-18:1, 2-18:1), cell envelope | H+ + ATP + 1-phosphatidyl-1D-myo-inositol (1-18:1, 2-18:1) => ADP + 1-phosphatidyl-1D-myo-inositol 4-phosphate (1-18:1, 2-18:1) | cell envelope | 2.7.1.67 | LSB6 or STT4 | 22345606
PI 4-P 5-kinase (1-18:1, 2-18:1), cell envelope | H+ + ATP + 1-phosphatidyl-1D-myo-inositol 4-phosphate (1-18:1, 2-18:1) => ADP + 1-phosphatidyl-1D-myo-inositol 4,5-bisphosphate (1-18:1, 2-18:1) | cell envelope | 2.7.1.68 | MSS4 | 22345606
PI 4,5-P2 phosphatase (1-18:1, 2-18:1), cell envelope | 1-phosphatidyl-1D-myo-inositol 4,5-bisphosphate (1-18:1, 2-18:1) + H2O => 2 H+ + 1-phosphatidyl-1D-myo-inositol 4-phosphate (1-18:1, 2-18:1) + phosphate | cell envelope | 3.1.3.-, 3.1.3.36 | INP51 or INP52 or INP53 | 22345606
PI 4-P phosphatase (1-18:1, 2-18:1), cell envelope | 1-phosphatidyl-1D-myo-inositol 4-phosphate (1-18:1, 2-18:1) + H2O => 2 H+ + 1-phosphatidyl-1D-myo-inositol (1-18:1, 2-18:1) + phosphate | cell envelope | 3.1.3.-, 3.1.3.36 | INP52 or INP53 | 22345606
PI 3,5-P2 phosphatase (1-16:0, 2-16:1), cytoplasm | H2O + 1-phosphatidyl-1D-myo-inositol 3,5-bisphosphate (1-16:0, 2-16:1) => 2 H+ + phosphate + 1-phosphatidyl-1D-myo-inositol 3-phosphate (1-16:0, 2-16:1) | cytoplasm | 3.1.3.-, 3.1.3.36 | INP52 or INP53 | 22345606
PI 3-P phosphatase (1-16:0, 2-16:1), cytoplasm | H2O + 1-phosphatidyl-1D-myo-inositol 3-phosphate (1-16:0, 2-16:1) => 2 H+ + phosphate + 1-phosphatidyl-1D-myo-inositol (1-16:0, 2-16:1) | cytoplasm | 3.1.3.-, 3.1.3.36, 3.1.3.64 | YMR1 or INP52 or INP53 | 22345606
PI 3,5-P2 phosphatase (1-16:1, 2-16:1), cytoplasm | H2O + 1-phosphatidyl-1D-myo-inositol 3,5-bisphosphate (1-16:1, 2-16:1) => 2 H+ + phosphate + 1-phosphatidyl-1D-myo-inositol 3-phosphate (1-16:1, 2-16:1) | cytoplasm | 3.1.3.-, 3.1.3.36 | INP52 or INP53 | 22345606
PI 3-P phosphatase (1-16:1, 2-16:1), cytoplasm | H2O + 1-phosphatidyl-1D-myo-inositol 3-phosphate (1-16:1, 2-16:1) => 2 H+ + phosphate + 1-phosphatidyl-1D-myo-inositol (1-16:1, 2-16:1) | cytoplasm | 3.1.3.-, 3.1.3.36, 3.1.3.64 | YMR1 or INP52 or INP53 | 22345606
PI 3,5-P2 phosphatase (1-18:0, 2-16:1), cytoplasm | H2O + 1-phosphatidyl-1D-myo-inositol 3,5-bisphosphate (1-18:0, 2-16:1) => 2 H+ + phosphate + 1-phosphatidyl-1D-myo-inositol 3-phosphate (1-18:0, 2-16:1) | cytoplasm | 3.1.3.-, 3.1.3.36 | INP52 or INP53 | 22345606
PI 3-P phosphatase (1-18:0, 2-16:1), cytoplasm | H2O + 1-phosphatidyl-1D-myo-inositol 3-phosphate (1-18:0, 2-16:1) => 2 H+ + phosphate + 1-phosphatidyl-1D-myo-inositol (1-18:0, 2-16:1) | cytoplasm | 3.1.3.-, 3.1.3.36, 3.1.3.64 | YMR1 or INP52 or INP53 | 22345606
PI 3,5-P2 phosphatase (1-18:1, 2-16:1), cytoplasm | H2O + 1-phosphatidyl-1D-myo-inositol 3,5-bisphosphate (1-18:1, 2-16:1) => 2 H+ + phosphate + 1-phosphatidyl-1D-myo-inositol 3-phosphate (1-18:1, 2-16:1) | cytoplasm | 3.1.3.-, 3.1.3.36 | INP52 or INP53 | 22345606
PI 3-P phosphatase (1-18:1, 2-16:1), cytoplasm | H2O + 1-phosphatidyl-1D-myo-inositol 3-phosphate (1-18:1, 2-16:1) => 2 H+ + phosphate + 1-phosphatidyl-1D-myo-inositol (1-18:1, 2-16:1) | cytoplasm | 3.1.3.-, 3.1.3.36, 3.1.3.64 | YMR1 or INP52 or INP53 | 22345606
PI 3,5-P2 phosphatase (1-16:0, 2-18:1), cytoplasm | H2O + 1-phosphatidyl-1D-myo-inositol 3,5-bisphosphate (1-16:0, 2-18:1) => 2 H+ + phosphate + 1-phosphatidyl-1D-myo-inositol 3-phosphate (1-16:0, 2-18:1) | cytoplasm | 3.1.3.-, 3.1.3.36 | INP52 or INP53 | 22345606
PI 3-P phosphatase (1-16:0, 2-18:1), cytoplasm | H2O + 1-phosphatidyl-1D-myo-inositol 3-phosphate (1-16:0, 2-18:1) => 2 H+ + phosphate + 1-phosphatidyl-1D-myo-inositol (1-16:0, 2-18:1) | cytoplasm | 3.1.3.-, 3.1.3.36, 3.1.3.64 | YMR1 or INP52 or INP53 | 22345606
PI 3,5-P2 phosphatase (1-16:1, 2-18:1), cytoplasm | H2O + 1-phosphatidyl-1D-myo-inositol 3,5-bisphosphate (1-16:1, 2-18:1) => 2 H+ + phosphate + 1-phosphatidyl-1D-myo-inositol 3-phosphate (1-16:1, 2-18:1) | cytoplasm | 3.1.3.-, 3.1.3.36 | INP52 or INP53 | 22345606
PI 3-P phosphatase (1-16:1, 2-18:1), cytoplasm | H2O + 1-phosphatidyl-1D-myo-inositol 3-phosphate (1-16:1, 2-18:1) => 2 H+ + phosphate + 1-phosphatidyl-1D-myo-inositol (1-16:1, 2-18:1) | cytoplasm | 3.1.3.-, 3.1.3.36, 3.1.3.64 | YMR1 or INP52 or INP53 | 22345606
PI 3,5-P2 phosphatase (1-18:0, 2-18:1), cytoplasm | H2O + 1-phosphatidyl-1D-myo-inositol 3,5-bisphosphate (1-18:0, 2-18:1) => 2 H+ + phosphate + 1-phosphatidyl-1D-myo-inositol 3-phosphate (1-18:0, 2-18:1) | cytoplasm | 3.1.3.-, 3.1.3.36 | INP52 or INP53 | 22345606
PI 3-P phosphatase (1-18:0, 2-18:1), cytoplasm | H2O + 1-phosphatidyl-1D-myo-inositol 3-phosphate (1-18:0, 2-18:1) => 2 H+ + phosphate + 1-phosphatidyl-1D-myo-inositol (1-18:0, 2-18:1) | cytoplasm | 3.1.3.-, 3.1.3.36, 3.1.3.64 | YMR1 or INP52 or INP53 | 22345606
PI 3,5-P2 phosphatase (1-18:1, 2-18:1), cytoplasm | H2O + 1-phosphatidyl-1D-myo-inositol 3,5-bisphosphate (1-18:1, 2-18:1) => 2 H+ + phosphate + 1-phosphatidyl-1D-myo-inositol 3-phosphate (1-18:1, 2-18:1) | cytoplasm | 3.1.3.-, 3.1.3.36 | INP52 or INP53 | 22345606
PI 3-P phosphatase (1-18:1, 2-18:1), cytoplasm | H2O + 1-phosphatidyl-1D-myo-inositol 3-phosphate (1-18:1, 2-18:1) => 2 H+ + phosphate + 1-phosphatidyl-1D-myo-inositol (1-18:1, 2-18:1) | cytoplasm | 3.1.3.-, 3.1.3.36, 3.1.3.64 | YMR1 or INP52 or INP53 | 22345606
PI 4,5-P2 phosphatase (1-16:0, 2-16:1), cytoplasm | H2O + 1-phosphatidyl-1D-myo-inositol 4,5-bisphosphate (1-16:0, 2-16:1) => 2 H+ + phosphate + 1-phosphatidyl-1D-myo-inositol 4-phosphate (1-16:0, 2-16:1) | cytoplasm | 3.1.3.-, 3.1.3.36 | INP51 or INP52 or INP53 | 22345606
PI 4-P phosphatase (1-16:0, 2-16:1), cytoplasm | H2O + 1-phosphatidyl-1D-myo-inositol 4-phosphate (1-16:0, 2-16:1) => 2 H+ + phosphate + 1-phosphatidyl-1D-myo-inositol (1-16:0, 2-16:1) | cytoplasm | 3.1.3.-, 3.1.3.36 | INP52 or INP53 | 22345606
PI 4,5-P2 phosphatase (1-16:1, 2-16:1), cytoplasm | H2O + 1-phosphatidyl-1D-myo-inositol 4,5-bisphosphate (1-16:1, 2-16:1) => 2 H+ + phosphate + 1-phosphatidyl-1D-myo-inositol 4-phosphate (1-16:1, 2-16:1) | cytoplasm | 3.1.3.-, 3.1.3.36 | INP51 or INP52 or INP53 | 22345606
PI 4-P phosphatase (1-16:1, 2-16:1), cytoplasm | H2O + 1-phosphatidyl-1D-myo-inositol 4-phosphate (1-16:1, 2-16:1) => 2 H+ + phosphate + 1-phosphatidyl-1D-myo-inositol (1-16:1, 2-16:1) | cytoplasm | 3.1.3.-, 3.1.3.36 | INP52 or INP53 | 22345606
PI 4,5-P2 phosphatase (1-18:0, 2-16:1), cytoplasm | H2O + 1-phosphatidyl-1D-myo-inositol 4,5-bisphosphate (1-18:0, 2-16:1) => 2 H+ + phosphate + 1-phosphatidyl-1D-myo-inositol 4-phosphate (1-18:0, 2-16:1) | cytoplasm | 3.1.3.-, 3.1.3.36 | INP51 or INP52 or INP53 | 22345606
PI 4-P phosphatase (1-18:0, 2-16:1), cytoplasm | H2O + 1-phosphatidyl-1D-myo-inositol 4-phosphate (1-18:0, 2-16:1) => 2 H+ + phosphate + 1-phosphatidyl-1D-myo-inositol (1-18:0, 2-16:1) | cytoplasm | 3.1.3.-, 3.1.3.36 | INP52 or INP53 | 22345606
PI 4,5-P2 phosphatase (1-18:1, 2-16:1), cytoplasm | H2O + 1-phosphatidyl-1D-myo-inositol 4,5-bisphosphate (1-18:1, 2-16:1) => 2 H+ + phosphate + 1-phosphatidyl-1D-myo-inositol 4-phosphate (1-18:1, 2-16:1) | cytoplasm | 3.1.3.-, 3.1.3.36 | INP51 or INP52 or INP53 | 22345606
PI 4-P phosphatase (1-18:1, 2-16:1), cytoplasm | H2O + 1-phosphatidyl-1D-myo-inositol 4-phosphate (1-18:1, 2-16:1) => 2 H+ + phosphate + 1-phosphatidyl-1D-myo-inositol (1-18:1, 2-16:1) | cytoplasm | 3.1.3.-, 3.1.3.36 | INP52 or INP53 | 22345606
PI 4,5-P2 phosphatase (1-16:0, 2-18:1), cytoplasm | H2O + 1-phosphatidyl-1D-myo-inositol 4,5-bisphosphate (1-16:0, 2-18:1) => 2 H+ + phosphate + 1-phosphatidyl-1D-myo-inositol 4-phosphate (1-16:0, 2-18:1) | cytoplasm | 3.1.3.-, 3.1.3.36 | INP51 or INP52 or INP53 | 22345606
PI 4-P phosphatase (1-16:0, 2-18:1), cytoplasm | H2O + 1-phosphatidyl-1D-myo-inositol 4-phosphate (1-16:0, 2-18:1) => 2 H+ + phosphate + 1-phosphatidyl-1D-myo-inositol (1-16:0, 2-18:1) | cytoplasm | 3.1.3.-, 3.1.3.36 | INP52 or INP53 | 22345606
PI 4,5-P2 phosphatase (1-16:1, 2-18:1), cytoplasm | H2O + 1-phosphatidyl-1D-myo-inositol 4,5-bisphosphate (1-16:1, 2-18:1) => 2 H+ + phosphate + 1-phosphatidyl-1D-myo-inositol 4-phosphate (1-16:1, 2-18:1) | cytoplasm | 3.1.3.-, 3.1.3.36 | INP51 or INP52 or INP53 | 22345606
PI 4-P phosphatase (1-16:1, 2-18:1), cytoplasm | H2O + 1-phosphatidyl-1D-myo-inositol 4-phosphate (1-16:1, 2-18:1) => 2 H+ + phosphate + 1-phosphatidyl-1D-myo-inositol (1-16:1, 2-18:1) | cytoplasm | 3.1.3.-, 3.1.3.36 | INP52 or INP53 | 22345606
PI 4,5-P2 phosphatase (1-18:0, 2-18:1), cytoplasm | H2O + 1-phosphatidyl-1D-myo-inositol 4,5-bisphosphate (1-18:0, 2-18:1) => 2 H+ + phosphate + 1-phosphatidyl-1D-myo-inositol 4-phosphate (1-18:0, 2-18:1) | cytoplasm | 3.1.3.-, 3.1.3.36 | INP51 or INP52 or INP53 | 22345606
PI 4-P phosphatase (1-18:0, 2-18:1), cytoplasm | H2O + 1-phosphatidyl-1D-myo-inositol 4-phosphate (1-18:0, 2-18:1) => 2 H+ + phosphate + 1-phosphatidyl-1D-myo-inositol (1-18:0, 2-18:1) | cytoplasm | 3.1.3.-, 3.1.3.36 | INP52 or INP53 | 22345606
PI 4,5-P2 phosphatase (1-18:1, 2-18:1), cytoplasm | H2O + 1-phosphatidyl-1D-myo-inositol 4,5-bisphosphate (1-18:1, 2-18:1) => 2 H+ + phosphate + 1-phosphatidyl-1D-myo-inositol 4-phosphate (1-18:1, 2-18:1) | cytoplasm | 3.1.3.-, 3.1.3.36 | INP51 or INP52 or INP53 | 22345606
PI 4-P phosphatase (1-18:1, 2-18:1), cytoplasm | H2O + 1-phosphatidyl-1D-myo-inositol 4-phosphate (1-18:1, 2-18:1) => 2 H+ + phosphate + 1-phosphatidyl-1D-myo-inositol (1-18:1, 2-18:1) | cytoplasm | 3.1.3.-, 3.1.3.36 | INP52 or INP53 | 22345606
PI 4,5-P2 phosphatase (1-16:0, 2-16:1), ER membrane | H2O + 1-phosphatidyl-1D-myo-inositol 4,5-bisphosphate (1-16:0, 2-16:1) => 2 H+ + phosphate + 1-phosphatidyl-1D-myo-inositol 4-phosphate (1-16:0, 2-16:1) | endoplasmic reticulum membrane | 3.1.3.36 | INP54 | 22345606
PI 4-P phosphatase (1-16:0, 2-16:1), ER membrane | H2O + 1-phosphatidyl-1D-myo-inositol 4-phosphate (1-16:0, 2-16:1) => 2 H+ + phosphate + 1-phosphatidyl-1D-myo-inositol (1-16:0, 2-16:1) | endoplasmic reticulum membrane | 3.1.3.- | SAC1 | 22345606
PI 4,5-P2 phosphatase (1-16:1, 2-16:1), ER membrane | H2O + 1-phosphatidyl-1D-myo-inositol 4,5-bisphosphate (1-16:1, 2-16:1) => 2 H+ + phosphate + 1-phosphatidyl-1D-myo-inositol 4-phosphate (1-16:1, 2-16:1) | endoplasmic reticulum membrane | 3.1.3.36 | INP54 | 22345606
PI 4-P phosphatase (1-16:1, 2-16:1), ER membrane | H2O + 1-phosphatidyl-1D-myo-inositol 4-phosphate (1-16:1, 2-16:1) => 2 H+ + phosphate + 1-phosphatidyl-1D-myo-inositol (1-16:1, 2-16:1) | endoplasmic reticulum membrane | 3.1.3.- | SAC1 | 22345606
PI 4,5-P2 phosphatase (1-18:0, 2-16:1), ER membrane | H2O + 1-phosphatidyl-1D-myo-inositol 4,5-bisphosphate (1-18:0, 2-16:1) => 2 H+ + phosphate + 1-phosphatidyl-1D-myo-inositol 4-phosphate (1-18:0, 2-16:1) | endoplasmic reticulum membrane | 3.1.3.36 | INP54 | 22345606
PI 4-P phosphatase (1-18:0, 2-16:1), ER membrane | H2O + 1-phosphatidyl-1D-myo-inositol 4-phosphate (1-18:0, 2-16:1) => 2 H+ + phosphate + 1-phosphatidyl-1D-myo-inositol (1-18:0, 2-16:1) | endoplasmic reticulum membrane | 3.1.3.- | SAC1 | 22345606
PI 4,5-P2 phosphatase (1-18:1, 2-16:1), ER membrane | H2O + 1-phosphatidyl-1D-myo-inositol 4,5-bisphosphate (1-18:1, 2-16:1) => 2 H+ + phosphate + 1-phosphatidyl-1D-myo-inositol 4-phosphate (1-18:1, 2-16:1) | endoplasmic reticulum membrane | 3.1.3.36 | INP54 | 22345606
PI 4-P phosphatase (1-18:1, 2-16:1), ER membrane | H2O + 1-phosphatidyl-1D-myo-inositol 4-phosphate (1-18:1, 2-16:1) => 2 H+ + phosphate + 1-phosphatidyl-1D-myo-inositol (1-18:1, 2-16:1) | endoplasmic reticulum membrane | 3.1.3.- | SAC1 | 22345606
PI 4,5-P2 phosphatase (1-16:0, 2-18:1), ER membrane | H2O + 1-phosphatidyl-1D-myo-inositol 4,5-bisphosphate (1-16:0, 2-18:1) => 2 H+ + phosphate + 1-phosphatidyl-1D-myo-inositol 4-phosphate (1-16:0, 2-18:1) | endoplasmic reticulum membrane | 3.1.3.36 | INP54 | 22345606
PI 4-P phosphatase (1-16:0, 2-18:1), ER membrane | H2O + 1-phosphatidyl-1D-myo-inositol 4-phosphate (1-16:0, 2-18:1) => 2 H+ + phosphate + 1-phosphatidyl-1D-myo-inositol (1-16:0, 2-18:1) | endoplasmic reticulum membrane | 3.1.3.- | SAC1 | 22345606
PI 4,5-P2 phosphatase (1-16:1, 2-18:1), ER membrane | H2O + 1-phosphatidyl-1D-myo-inositol 4,5-bisphosphate (1-16:1, 2-18:1) => 2 H+ + phosphate + 1-phosphatidyl-1D-myo-inositol 4-phosphate (1-16:1, 2-18:1) | endoplasmic reticulum membrane | 3.1.3.36 | INP54 | 22345606
PI 4-P phosphatase (1-16:1, 2-18:1), ER membrane | H2O + 1-phosphatidyl-1D-myo-inositol 4-phosphate (1-16:1, 2-18:1) => 2 H+ + phosphate + 1-phosphatidyl-1D-myo-inositol (1-16:1, 2-18:1) | endoplasmic reticulum membrane | 3.1.3.- | SAC1 | 22345606
PI 4,5-P2 phosphatase (1-18:0, 2-18:1), ER membrane | H2O + 1-phosphatidyl-1D-myo-inositol 4,5-bisphosphate (1-18:0, 2-18:1) => 2 H+ + phosphate + 1-phosphatidyl-1D-myo-inositol 4-phosphate (1-18:0, 2-18:1) | endoplasmic reticulum membrane | 3.1.3.36 | INP54 | 22345606
PI 4-P phosphatase (1-18:0, 2-18:1), ER membrane | H2O + 1-phosphatidyl-1D-myo-inositol 4-phosphate (1-18:0, 2-18:1) => 2 H+ + phosphate + 1-phosphatidyl-1D-myo-inositol (1-18:0, 2-18:1) | endoplasmic reticulum membrane | 3.1.3.- | SAC1 | 22345606
PI 4,5-P2 phosphatase (1-18:1, 2-18:1), ER membrane | H2O + 1-phosphatidyl-1D-myo-inositol 4,5-bisphosphate (1-18:1, 2-18:1) => 2 H+ + phosphate + 1-phosphatidyl-1D-myo-inositol 4-phosphate (1-18:1, 2-18:1) | endoplasmic reticulum membrane | 3.1.3.36 | INP54 | 22345606
PI 4-P phosphatase (1-18:1, 2-18:1), ER membrane | H2O + 1-phosphatidyl-1D-myo-inositol 4-phosphate (1-18:1, 2-18:1) => 2 H+ + phosphate + 1-phosphatidyl-1D-myo-inositol (1-18:1, 2-18:1) | endoplasmic reticulum membrane | 3.1.3.- | SAC1 | 22345606

Subsystem: Inositol phosphate metabolism